4-biphenylamine
Mus musculus, Comparative Toxicogenomics Database, MeSH C006757

4-biphenylamine results in increased mutagenesis of gene:
- Hras (PMID 15761837)

4-biphenylamine results in increased expression of protein:
- Il6 (PMID 27746196)

Interactions in context:
- CYP1A2 protein results in increased metabolism of 4-biphenylamine (PMID 11376689)
- CYP2E1 gene mutant form results in decreased susceptibility to 4-biphenylamine (PMID 25601990)
- CYP2E1 protein results in increased hydroxylation of 4-biphenylamine (PMID 25601990)
- [CYP2E1 protein results in increased hydroxylation of 4-biphenylamine] which results in increased abundance of Reactive Oxygen Species (PMID 25601990)
- NAT1 protein results in increased metabolism of 4-biphenylamine (PMID 16815960)
- NAT2 protein results in increased metabolism of 4-biphenylamine (PMID 16815960, 16857729)
- 4-biphenylamine results in increased expression of and affects the localization of NFE2L2 protein (PMID 25601990)
